Complex: Smad4-Smad2-Smad3 complex
Species: Mus musculus
Database: CORUM
Description: Formation of complex is dependent on TGFbeta. TIF1gamma selectively binds receptor-posphorylated SMAD2 and SMAD3 in competition with SMAD4.
Functions: regulation of RNA biosynthetic process; regulation of transcription, DNA-templated; transforming growth factor beta receptor signaling pathway; nucleus
Purification: anti bait coimmunoprecipitation
Reference: PMID 16751102

Subunits (3):
- Smad3 (SMAD family member 3): Mothers against decapentaplegic homolog 3
- Smad4 (SMAD family member 4): Mothers against decapentaplegic homolog 4
- Smad2 (SMAD family member 2): Mothers against decapentaplegic homolog 2
